(Glc)3 (GlcNAc)2 (Man)9 (PP-Dol)1
KEGG glycan G00008

[Properties]
  Mass: 2352.1 (PP-Dol)
  Composition: (Glc)3 (GlcNAc)2 (Man)9 (PP-Dol)1

[Pathways]
  N-Glycan biosynthesis (map00510)
  Metabolic pathways (map01100)

[Modules]
  N-glycan precursor biosynthesis (M00055)
  N-glycosylation by oligosaccharyltransferase (M00072)
